ANG: pathway-derived functional interactions
Reactome functional interaction network. Organism: Homo sapiens.

- ANG is acted on by [expression control] CEBPB, EP300, FOXA1, FOXA2, GATA2, HNF4A, HNF4G, POLR3A, PPARGC1A, RAD21, REST, SPI1, TAL1, USF1.